Pathway figure: Simplified model for bacterial arginine catabolism by arginase and ADI pathways
Paper: Arginine Metabolism in Bacterial Pathogenesis and Cancer Therapy. Lifeng Xiong, et al. Int J Mol Sci. 2016 Mar;17(3):363. PMC4813224, F1
Text mining of the figure suggests these Homo sapiens genes: WDTC1

Caption: Simplified model for bacterial arginine catabolism by arginase and ADI pathways. In bacteria, arginine could be catalyzed by the arginase pathway (in blue) and/or the ADI pathway (in light salmon). For the arginase pathway, arginine is converted into urea and ornithine, which is subsequently catalyzed into glutamate. The ADI pathway catabolizes arginine to ornithine with the byproducts of ammonia, CO2 and ATP. The produced ornithine could be transported outside and exchange one molecule of arginine in the cell by the arginine–ornithine antiporter (ArcD) located in the bacterial membrane. Arginine may also be transported by some unknown transporters, which are shown by the question mark. RocD: ornithine aminotransferase; RocF: arginase; RocA: Δ-pyrroline-5-carboxylate dehydrogenase; ArcC: carbamate kinase; ArcA: arginine deiminase; ArcB: ornithine carbamoyltransferase; Pi: inorganic phosphate.
